Pathway figure: Theoretical model of MC4R dimer activation
Paper: A Heterozygous Mutation in the Third Transmembrane Domain Causes a Dominant-Negative Effect on Signalling Capability of the MC4R. Patrick Tarnow, et al. Obes Facts. 2008 Jul;1(3):155-162. PMC6452123, F4

Caption: Theoretical model of MC4R dimer activation. R represents the MC4R monomer, RR the MC4R dimer and RR* the activated state of the dimer. A In case of MC4R-WT homo-dimerization or dimerization of WT-MC4R with a mutant MC4R that does not cause a dominant negative effect ligand stimulation result in a shift of the equilibrium to the activated state RR* that allows efficient coupling to the Gs/adenylyl cyclase pathway. B In case of MC4R dimerization with a dominant negative mutant receptor (Rm) the receptor dimer is trapped in the inactive state in which a shift to the activated state is alterated.
